A compound

[Properties]
  Formula: C40H56O4
  Exact mass: 600.4179
  Mol weight: 600.87

[Reactions]
  Violaxanthin <=> this compound (R07320, EC 5.3.99.8)

[Pathways]
  Carotenoid biosynthesis (map00906)
  Biosynthesis of secondary metabolites (map01110)

[Classification]
  Lipids > PR  Prenol lipids > PR01 Isoprenoids > PR0107 C40 isoprenoids (tetraterpenes)
  Phytochemical compounds > Terpenoids > Carotenoids and apocarotenoids > Carotenoids

Name of this compound: Capsorubin
KEGG compound C08585

[Cross-references]
  CAS: 470-38-2
  PubChem: 10778
  ChEBI: 3378
  LIPIDMAPS: LMPR01070048
  KNApSAcK: C00003764
  NIKKAJI: J5.936F
